RUVBL2 (RuvB-like 2 (E. coli))
Signalling relations curated in SPIKE. Organism: Homo sapiens.

Member of: NuA4 (complex); INO80 (complex); SRCAP-(SWR-C) (complex)
Upstream: ATM regulates (effect not stated) RUVBL2 by phosphorylation [Matsuoka 2007, PMID 17525332]
Interacts with: INO80B (Y2H) [PMID 17145710]; INO80 (Y2H) [PMID 17145710]; MAP3K1 (Y2H) [PMID 14743216, 17145710]; RPS11 (IP) [PMID 17353931]; INO80E (Y2H) [PMID 17145710]; MAP3K3 (Y2H) [PMID 14743216, 17145710]; IKBKE (Y2H) [PMID 17145710, 17353931]; TRIM28 [PMID 17643375]; NFKBIE (Y2H) [PMID 14743216, 17145710]; MRGBP (Y2H) [PMID 17145710]; ACTL6A (Y2H) [PMID 17145710]; PRIM1 [PMID 14743216]; MAP3K14 (Y2H) [PMID 14743216, 17145710]; DMAP1 (Y2H) [PMID 17145710]; ACTR6 (Y2H) [PMID 17145710]; ZNRD2 (Y2H) [PMID 17145710, 17353931]; NFKB1 (IP) [PMID 14743216]; PRKAB1 (Y2H) [PMID 17145710, 17353931]; NFKB2 (Y2H) [PMID 14743216, 17145710]; EAF1 (Y2H) [PMID 17145710]; TAB2 (Y2H) [PMID 14743216, 17145710]; DPCD (IP) [PMID 17353931]; MAP4K4 [PMID 14743216]; MCRS1 (Y2H) [PMID 17145710]; MPRIP [PMID 14743216]
Interacts with: NME2 (Y2H) [PMID 17145710, 17353931]; TNIK (Y2H) [PMID 17145710]; RGS20 (Y2H) [PMID 17145710, 17353931]; EP400 (IP) [PMID 16601686]; PON2 (IP) [PMID 17353931]; DNASE2 (Y2H) [PMID 17145710, 17353931]; RELA (Y2H) [PMID 14743216, 17145710]; WDCP (Y2H) [PMID 17145710, 17353931]; ZNHIT1 (Y2H) [PMID 17145710]; ATF2 [PMID 11713276]; ING3 (Y2H) [PMID 17145710]; EPC2 (Y2H) [PMID 17145710]; USP7 (Y2H) [PMID 17145710, 17353931]; YEATS4 (Y2H) [PMID 17145710]; KAT5 (Y2H) [PMID 11188926, 17145710]; HLA-B (Y2H) [PMID 17145710, 17353931]; TBK1 (Y2H) [PMID 14743216, 17145710]; YWHAZ [PMID 15161933]; ACTR8 (Y2H) [PMID 17145710]; NEK6 (Y2H) [PMID 17145710, 17353931]; RIOK3 (Y2H) [PMID 17145710, 17353931]; UQCRC1 (Y2H) [PMID 17145710, 17353931]; RUVBL1 (Y2H) [PMID 10966108, 17145710, 17353931]; TNFRSF14 (Y2H) [PMID 17145710, 17353931]; EPC1 (Y2H) [PMID 17145710]
Interacts with: NDRG1 (Y2H) [PMID 17145710, 17220478]; TERT [PMID 18358808]; FDFT1 (IP) [PMID 16169070]; TCF3 (Y2H) [PMID 17145710]; VPS72 (Y2H) [PMID 17145710]; RIPK3 (Y2H) [PMID 14743216, 17145710]; BCAS1 (Y2H) [PMID 17145710, 17353931]; PLOD2 (Y2H) [PMID 17145710, 17353931]; EXOSC10 (Y2H) [PMID 15231747, 17145710]; TRAF6 (Y2H) [PMID 17145710, 17353931]; TRAF2 (Y2H) [PMID 14743216, 17145710]; MAP3K7 (Y2H) [PMID 14743216, 17145710]; GRB2 (Y2H) [PMID 17145710]